iETEC_1333: Nitrogen Metabolism
Organism: Escherichia coli ETEC H10407
13 reactions and 16 genes.

- Dopamine + H2O + O2 => 3,4-Dihydroxyphenylacetaldehyde + Hydrogen peroxide + Ammonium in the periplasm. 4-(2-Aminoethyl)-1,2-benzenediol:oxygen oxidoreductase(deaminating)(flavin-containing) (EC 1.4.3.4, 1.4.9.2, 1.4.3.21, 1.4.99.4), encoded by ETEC_1461.
- Allantoin + H2O => Allantoate + H+ in the cytosol. Allantoinase (EC 3.5.2.5), encoded by ETEC_0564.
- Cyanate + 3 H+ + Bicarbonate => 2 CO2 + Ammonium in the cytosol. Cyanate aminohydrolase (EC 4.2.1.104), encoded by ETEC_0396.
- H+ + Nicotinamide adenine dinucleotide - reduced + 2 Nitric oxide => H2O + Nitrous oxide + Nicotinamide adenine dinucleotide in the cytosol. NADH:flavorubredoxin oxidoreductase (EC 1.7.1.14), encoded by ETEC_2901 and ETEC_2902.
- Nitrate [periplasm] + Ubiquinol-8 [cytosol] => H2O [periplasm] + Nitrite [periplasm] + Ubiquinone-8 [cytosol]. Nitrate reductase (Ubiquinol-8), encoded by (ETEC_2337 and ETEC_2340) and ETEC_2336 and ETEC_2339 and ETEC_2338.
- 2 H+ [periplasm] + Nitrite [periplasm] + 3 Ubiquinol-8 [cytosol] => 2 H2O [periplasm] + Ammonium [periplasm] + 3 Ubiquinone-8 [cytosol]. Nitrite Reductase (Ubiquinole-8, periplasm), encoded by ETEC_4380 and ETEC_4381 and ETEC_4382 and ETEC_4383.
- 2 H+ [periplasm] + 3 Menaquinol 8 [cytosol] + Nitrite [periplasm] => 2 H2O [periplasm] + 3 Menaquinone 8 [cytosol] + Ammonium [periplasm]. Nitrite Reductase (Menaquinole-8, periplasm), encoded by ETEC_4380 and ETEC_4381 and ETEC_4382 and ETEC_4383.
- Menaquinol 8 [cytosol] + Nitrate [periplasm] => H2O [periplasm] + Menaquinone 8 [cytosol] + Nitrite [periplasm]. Nitrate reductase (Menaquinol-8) (periplasm) (EC 1.7.99.4), encoded by (ETEC_2337 and ETEC_2340) and ETEC_2336.
- Nicotinamide adenine dinucleotide - reduced + 2 Nitric oxide + 2 O2 => H+ + Nicotinamide adenine dinucleotide + 2 Nitrate in the cytosol. Nitric oxide dioxygenase (EC 1.14.12.17), encoded by ETEC_2709.
- Nicotinamide adenine dinucleotide phosphate - reduced + 2 Nitric oxide + 2 O2 => H+ + Nicotinamide adenine dinucleotide phosphate + 2 Nitrate in the cytosol. Nitric oxide dioxygenase (EC 1.14.12.17), encoded by ETEC_2709.
- H2O + O2 + Phenethylamine => Hydrogen peroxide + Ammonium + Phenylacetaldehyde in the periplasm. Phenethylamine oxidase (EC 1.4.3.4, 1.4.3.22, 1.4.3.21, 1.4.3.6), encoded by ETEC_1461.
- H2O + O2 + Tyramine => 4-Hydroxyphenylacetaldehyde + Hydrogen peroxide + Ammonium in the periplasm. Tyramine:oxygen oxidoreductase(deaminating)(flavin-containing) (periplasm) (EC 1.4.3.4, 1.4.3.22, 1.4.9.2, 1.4.3.21, 1.4.99.4), encoded by ETEC_1461.
- H2O + 2 H+ + (-)-Ureidoglycolate => CO2 + Glyoxylate + 2 Ammonium in the cytosol. Ureidoglycolate hydrolase (EC 3.5.3.19, 3.5.1.116), encoded by ETEC_0558.